A KEGG ortholog group

[Pathways]
- Two-component system (map02020)

[Functional classification]
- KEGG Orthology (KO) > Brite Hierarchies > Protein families: metabolism > Protein kinases
- KEGG Orthology (KO) > Brite Hierarchies > Protein families: signaling and cellular processes > Two-component system
- KEGG Orthology (KO) > Brite Hierarchies > Protein families: signaling and cellular processes > Bacterial motility proteins
- Enzymes > 2. Transferases > 2.7  Transferring phosphorus-containing groups > 2.7.13  Protein-histidine kinases > 2.7.13.3  histidine kinase
- Protein kinases > Histidine kinases > NtrC family
- Two-component system > NtrC family > PilS-PilR (type 4 fimbriae synthesis)
- Bacterial motility proteins > Pilus system > Twitching motility proteins

This ortholog is two-component system, NtrC family, sensor histidine kinase PilS.
KEGG ortholog K02668
Symbol: pilS, pehS
EC: 2.7.13.3

[Genes in model organisms]
- Pseudomonas aeruginosa PAO1: pilS

[Cross-references]
- COG: COG0642
- GO: 0000155

[References]
- Hobbs M et al. PilS and PilR, a two-component transcriptional regulatory system controlling expression of type 4 fimbriae in Pseudomonas aeruginosa. Mol Microbiol 7:669-82 (1993) PMID:8097014
